RECON1: Transport, Golgi Apparatus
Organism: Homo sapiens
72 reactions and 12 genes.

- Alpha GalNAc globoside (homo sapiens) [cytosol] <-> Alpha GalNAc globoside (homo sapiens) [golgi apparatus]. Acgagbside hs intracellular transport, no gene assigned.
- Type IIIA glycolipid [golgi apparatus] <-> Type IIIA glycolipid [cytosol]. Blood group intracellular transport, no gene assigned.
- Type IIIAb [golgi apparatus] <-> Type IIIAb [cytosol]. Blood group intracellular transport, no gene assigned.
- Acetate [cytosol] <-> Acetate [golgi apparatus]. Acetate transport, Golgi apparatus, no gene assigned.
- N-Acetyl-D-galactosamine [golgi apparatus] <-> N-Acetyl-D-galactosamine [cytosol]. N-acetyl-galactosamine intracellular transport, no gene assigned.
- Beta GalNAc globoside (homo sapiens) [cytosol] <-> Beta GalNAc globoside (homo sapiens) [golgi apparatus]. Acgbgbside hs intracellular transport, no gene assigned.
- Sialyl (1,3) sialyl (2,6) galactosylgloboside (homo sapiens) [cytosol] <-> Sialyl (1,3) sialyl (2,6) galactosylgloboside (homo sapiens) [golgi apparatus]. Acn13acngalgbside hs intracellular transport, no gene assigned.
- Sialyl (2,3) sialyl (2,6) galactosylgloboside (homo sapiens) [cytosol] <-> Sialyl (2,3) sialyl (2,6) galactosylgloboside (homo sapiens) [golgi apparatus]. Acn23acngalgbside intracellular transport, no gene assigned.
- 3',8'-LD1 [golgi apparatus] <-> 3',8'-LD1 [cytosol]. Blood group intracellular transport, no gene assigned.
- Disialyl galactosylgloboside (homo sapiens) [cytosol] <-> Disialyl galactosylgloboside (homo sapiens) [golgi apparatus]. Acnacngalgbside hs intracellular transport, no gene assigned.
- VI3NeuAc-nLc6Cer [golgi apparatus] <-> VI3NeuAc-nLc6Cer [cytosol]. Blood group intracellular transport, no gene assigned.
- Ceramide (homo sapiens) [cytosol] <-> Ceramide (homo sapiens) [golgi apparatus]. Ceramide transport protein, encoded by CERT1.
- Glucocerebroside (homo sapiens) [cytosol] <-> Glucocerebroside (homo sapiens) [golgi apparatus]. Ceramide transport protein, encoded by CERT1.
- Choline phosphate [cytosol] <-> Choline phosphate [golgi apparatus]. Choline phosphate intracellular transport, no gene assigned.
- Choline [golgi apparatus] <-> Choline [cytosol]. Choline intracellular transport, no gene assigned.
- ATP [cytosol] + Chsterol c [golgi apparatus] + H2O [cytosol] -> ADP [cytosol] + Chsterol c [cytosol] + H+ [cytosol] + Phosphate [cytosol]. Cholesterol efflux (ATP depedent), golgi, encoded by ABCA1.
- Digalactosylceramide [cytosol] <-> Digalactosylceramide [golgi apparatus]. Digalside hs intracellular transport, no gene assigned.
- CMP [golgi apparatus] + CMP-N-acetylneuraminate [cytosol] <-> CMP [cytosol] + CMP-N-acetylneuraminate [golgi apparatus]. CMP-Sia Golgi transport via CMP antiport, encoded by SLC35A1.
- CO2 [cytosol] <-> CO2 [golgi apparatus]. CO2 Golgi transport, no gene assigned.
- Digalactosylceramidesulfate [cytosol] <-> Digalactosylceramidesulfate [golgi apparatus]. Digalsgalside hs intracellular transport, no gene assigned.
- Ley glycolipid [golgi apparatus] <-> Ley glycolipid [cytosol]. Blood group intracellular transport, no gene assigned.
- V3Fuc,III3Fuc-nLc6Cer [golgi apparatus] <-> V3Fuc,III3Fuc-nLc6Cer [cytosol]. Blood group intracellular transport, no gene assigned.
- (Gal)4 (Glc)1 (GlcNAc)3 (LFuc)3 (Cer)1 [golgi apparatus] <-> (Gal)4 (Glc)1 (GlcNAc)3 (LFuc)3 (Cer)1 [cytosol]. Blood group intracellular transport, no gene assigned.
- (Gal)3 (Glc)1 (GlcNAc)2 (LFuc)3 (Cer)1 [golgi apparatus] <-> (Gal)3 (Glc)1 (GlcNAc)2 (LFuc)3 (Cer)1 [cytosol]. Blood group intracellular transport, no gene assigned.
- Leb glycolipid [golgi apparatus] <-> Leb glycolipid [cytosol]. Blood group intracellular transport, no gene assigned.
- Lacto-N-fucopentaosyl III ceramide [golgi apparatus] <-> Lacto-N-fucopentaosyl III ceramide [cytosol]. Blood group intracellular transport, no gene assigned.
- (Gal)3 (Glc)1 (GlcNAc)1 (LFuc)2 (Cer)1 [golgi apparatus] <-> (Gal)3 (Glc)1 (GlcNAc)1 (LFuc)2 (Cer)1 [cytosol]. Blood group intracellular transport, no gene assigned.
- Fucosyl galactosylgloboside (homo sapiens) [cytosol] <-> Fucosyl galactosylgloboside (homo sapiens) [golgi apparatus]. Fucgalgbside hs intracellular transport, no gene assigned.
- III3Fuc-nLc6Cer [golgi apparatus] <-> III3Fuc-nLc6Cer [cytosol]. Blood group intracellular transport, no gene assigned.
- Lea glycolipid [golgi apparatus] <-> Lea glycolipid [cytosol]. Blood group intracellular transport, no gene assigned.
- (Gal)2 (GalNAc)1 (Glc)1 (GlcNAc)1 (LFuc)2 (Cer)1 [golgi apparatus] <-> (Gal)2 (GalNAc)1 (Glc)1 (GlcNAc)1 (LFuc)2 (Cer)1 [cytosol]. Blood group intracellular transport, no gene assigned.
- IV3-a-NeuAc,III3-a-Fuc-nLc4Cer [golgi apparatus] <-> IV3-a-NeuAc,III3-a-Fuc-nLc4Cer [cytosol]. Blood group intracellular transport, no gene assigned.
- IV3-a-Neu5Ac,III4-a-Fuc-Lc4Cer [golgi apparatus] <-> IV3-a-Neu5Ac,III4-a-Fuc-Lc4Cer [cytosol]. Blood group intracellular transport, no gene assigned.
- (Gal)3 (Glc)1 (GlcNAc)1 (LFuc)1 (Cer)1 [golgi apparatus] <-> (Gal)3 (Glc)1 (GlcNAc)1 (LFuc)1 (Cer)1 [cytosol]. Blood group intracellular transport, no gene assigned.
- (Gal)4 (Glc)1 (GlcNAc)2 (LFuc)1 (Cer)1 [golgi apparatus] <-> (Gal)4 (Glc)1 (GlcNAc)2 (LFuc)1 (Cer)1 [cytosol]. Blood group intracellular transport, no gene assigned.
- (Gal)6 (Glc)1 (GlcNAc)3 (LFuc)2 (Cer)1 [golgi apparatus] <-> (Gal)6 (Glc)1 (GlcNAc)3 (LFuc)2 (Cer)1 [cytosol]. Blood group intracellular transport, no gene assigned.
- Gal-Gal-Gal-Gal-Gal-Glc-Cer (homo sapiens) [cytosol] <-> Gal-Gal-Gal-Gal-Gal-Glc-Cer (homo sapiens) [golgi apparatus]. Galgalgalthcrm hs intracellular transport, no gene assigned.
- Galactosyl glucosyl ceramide [cytosol] <-> Galactosyl glucosyl ceramide [golgi apparatus]. Galgluside hs intracellular transport, no gene assigned.
- Galactocerebroside (homo sapiens) [cytosol] <-> Galactocerebroside (homo sapiens) [golgi apparatus]. Galactocerebroside intracellular transport, no gene assigned.
- GD1beta (homo sapiens) [cytosol] <-> GD1beta (homo sapiens) [golgi apparatus]. Gd1b2 hs intracellular transport, no gene assigned.
- GD1c (homo sapiens) [cytosol] <-> GD1c (homo sapiens) [golgi apparatus]. Gd1c hs  intracellular transport, no gene assigned.
- GDP-L-fucose [cytosol] + GMP [golgi apparatus] <-> GDP-L-fucose [golgi apparatus] + GMP [cytosol]. GDPFuc Golgi transport via CMP antiport, encoded by SLC35C1.
- GDP [cytosol] <-> GDP [golgi apparatus]. GDP intracellular transport, no gene assigned.
- D-Glucose [cytosol] <-> D-Glucose [golgi apparatus]. Glucose transport, Golgi apparatus, encoded by SLC2A1.
- GP1c alpha (homo sapiens) [cytosol] <-> GP1c alpha (homo sapiens) [golgi apparatus]. Gp1calpha hs intracellular transport, no gene assigned.
- GP1c (homo sapiens) [cytosol] <-> GP1c (homo sapiens) [golgi apparatus]. Gp1c hs intracellular transport, no gene assigned.
- GQ1balpha (homo sapiens) [cytosol] <-> GQ1balpha (homo sapiens) [golgi apparatus]. Gq1balpha hs intracellular transport, no gene assigned.
- GQ1b (homo sapiens) [cytosol] <-> GQ1b (homo sapiens) [golgi apparatus]. Gq1b hs intracellular transport, no gene assigned.
- GT1a (homo sapiens) [cytosol] <-> GT1a (homo sapiens) [golgi apparatus]. Gt1a hs intracellular transport, no gene assigned.
- Gal-GlcNAc-Gal globoside (homo sapiens) [cytosol] <-> Gal-GlcNAc-Gal globoside (homo sapiens) [golgi apparatus]. Galacglcgalgbside hs intracellular transport, no gene assigned.
- H2O [cytosol] <-> H2O [golgi apparatus]. H2O transport, Golgi apparatus, no gene assigned.
- H+ [golgi apparatus] + Potassium [cytosol] <-> H+ [cytosol] + Potassium [golgi apparatus]. Potassium transport  via proton antiport, encoded by SLC9A7 or SLC9A8.
- D-Mannose [golgi apparatus] -> D-Mannose [cytosol]. Mannose efflux from Golgi apparatus, no gene assigned.
- H+ [golgi apparatus] + Sodium [cytosol] <-> H+ [cytosol] + Sodium [golgi apparatus]. Sodium proton antiporter (H:NA is 1:1), encoded by SLC9A7 or SLC9A8.
- 9-O-Acetylated GD3 (homo sapiens) [cytosol] <-> 9-O-Acetylated GD3 (homo sapiens) [golgi apparatus]. Oagd3 hs intracellular transport, no gene assigned.
- 9-O-Acetylated GT3 (homo sapiens) [cytosol] <-> 9-O-Acetylated GT3 (homo sapiens) [golgi apparatus]. Oagt3 hs intracellular transport, no gene assigned.
- Phosphatidylethanolamine (homo sapiens) [cytosol] <-> Phosphatidylethanolamine (homo sapiens) [golgi apparatus]. Phosphatidylethanolamine scramblase, no gene assigned.
- Phosphate [golgi apparatus] -> Phosphate [cytosol]. Phosphate transport, Golgi apparatus, no gene assigned.
- Phosphatidylserine (homo sapiens) [cytosol] <-> Phosphatidylserine (homo sapiens) [golgi apparatus]. Phosphatidylserine scramblase, no gene assigned.
- 3'-Phosphoadenylyl sulfate [cytosol] <-> 3'-Phosphoadenylyl sulfate [golgi apparatus]. 3'-Phosphoadenylyl sufate Golgi transport, encoded by SLC35B2.
- Adenosine 3',5'-bisphosphate [golgi apparatus] -> Adenosine 3',5'-bisphosphate [cytosol]. Adenosine 3',5'-bisphosphate Golgi transport, no gene assigned.
- Phosphatidic acid (homo sapiens) [cytosol] <-> Phosphatidic acid (homo sapiens) [golgi apparatus]. Phosphatidate scramblase, no gene assigned.
- Sulfatide galactocerebroside (homo sapiens) [cytosol] <-> Sulfatide galactocerebroside (homo sapiens) [golgi apparatus]. Sgalside hs intracellular transport, no gene assigned.
- Phosphatidylcholine (homo sapiens) [cytosol] <-> Phosphatidylcholine (homo sapiens) [golgi apparatus]. Phosphatidylcholine scramblase, no gene assigned.
- Sphingomyelin (homo sapiens) [cytosol] <-> Sphingomyelin (homo sapiens) [golgi apparatus]. Sphingomyelin intracellular transport, no gene assigned.
- Xyl-L-Ser (protein) [endoplasmic reticulum] -> Xyl-L-Ser (protein) [golgi apparatus]. Xyl-L-Ser (protein) transport from endoplasmic reticulum to Golgi apparatus, no gene assigned.
- UDPgalactose [cytosol] + UMP [golgi apparatus] <-> UDPgalactose [golgi apparatus] + UMP [cytosol]. UDP-Gal Golgi transport via CMP antiport, encoded by SLC35A2.
- UDP-D-glucuronate [golgi apparatus] + UMP [cytosol] <-> UDP-D-glucuronate [cytosol] + UMP [golgi apparatus]. UDPGlcA Golgi transport via UMP antiport, no gene assigned.
- UDPglucose [cytosol] + UMP [golgi apparatus] <-> UDPglucose [golgi apparatus] + UMP [cytosol]. UDP-Glc Golgi transport via CMP antiport, encoded by SLC35B4 or SLC35A3 or SLC35D2.
- UDP-D-xylose [cytosol] + UMP [golgi apparatus] <-> UDP-D-xylose [golgi apparatus] + UMP [cytosol]. UDP-Xyl Golgi transport via CMP antiport, encoded by SLC35B4.
- UDP-N-acetyl-D-galactosamine [cytosol] + UMP [golgi apparatus] <-> UDP-N-acetyl-D-galactosamine [golgi apparatus] + UMP [cytosol]. UDP-GalNAc Golgi transport via CMP antiport, encoded by SLC35A2.
- UDP-N-acetyl-D-glucosamine [cytosol] + UMP [golgi apparatus] <-> UDP-N-acetyl-D-glucosamine [golgi apparatus] + UMP [cytosol]. UDP-GlcNAc Golgi transport via CMP antiport, encoded by SLC35D2.